(S,S)-2,3-Butanediol (cpd01949) in ModelSEED biochemistry

formula C4H10O2, charge 0, mass 90.0; SMILES C[C@H](O)[C@H](C)O; InChIKey OWBTYPJTUOEWEK-IMJSIDKUSA-N

Synonyms: (2S,3S)-Butane-2,3-diol; (2S,3S)-butane-2,3-diol; (S,S)-(+)-2,3-butanediol; (S,S)-2,3-Butylene glycol; (S,S)-2,3-butylene glycol; (S,S)-Butane-2,3-diol; (S,S)-butane-2,3-diol

KEGG C03046; MetaCyc CPD-346; ChEBI 16812

Consumed in:
- NAD + (S,S)-2,3-Butanediol <=> NADH + H+ + ACTN (rxn01686, EC 1.1.1.76)
- NAD + (S,S)-2,3-Butanediol <=> NADH + H+ + (S)-Acetoin (rxn02632)
- NAD + (S,S)-2,3-Butanediol <=> NADH + H+ + (R)-Acetoin (rxn35561)